Nxph3 (MGI:MGI:1336188)
GO-CAM causal activity model. Organism: Mus musculus.

Annotated activities:
- Nxph3 has signaling receptor binding [direct assay: PMID 9856994]